MNXR136462: rbs_196

Reaction: BglP-EIIA (MNXM6191) + SacP-EIIBC-phosphate (MNXM7759) = BglP-EIIA-phosphate (MNXM6192) + SacP-EIIBC (MNXM7758)
Not balanced or not checked.
Compounds:
- BglP-EIIA (MNXM6191; seedM:cpd16152)
- SacP-EIIBC-phosphate (MNXM7759; seedM:cpd16159)
- BglP-EIIA-phosphate (MNXM6192; seedM:cpd16154)
- SacP-EIIBC (MNXM7758; seedM:cpd16158)

The same reaction in each source database:
- ModelSEED rxn11075 (rbs_196): BglP-EIIA-phosphate + SacP-EIIBC = BglP-EIIA + SacP-EIIBC-phosphate
